Lysyl-tRNA synthetase (gene KARS, UniProt Q3T0N2, BMDBP00980)

Organism: Bos taurus
Type: enzyme
General function: Translation, ribosomal structure and biogenesis

Associated metabolites
L-Lysine; Pyrophosphate

Pathways
Protein Synthesis: Lysine (SMP0119404)